Organism: Saccharomyces cerevisiae S288C
Source: YHTP2008, clusters from affinity purification and mass spectrometry

Subunits:
ADH1
ADH2

Complex: High-throughput cluster 324